Pathway figure: Model of ban regulation of Mad and Dpp signaling in Drosophila wing imaginal disc cells.In our model, we propose a feedback loop regulation between ban and Dpp signaling in the wing imaginal disc
Paper: bantam microRNA is a negative regulator of the Drosophila decapentaplegic pathway. Nanci S. Kane, et al. Fly (Austin). 2018;12(2):105-117. PMC6150632, F3
Automatic matches of the figure's words to Drosophila melanogaster gene names (unchecked): dpp, tkv, put, Mad, Med

Caption: Model of ban regulation of Mad and Dpp signaling in Drosophila wing imaginal disc cells.In our model, we propose a feedback loop regulation between ban and Dpp signaling in the wing imaginal disc. First, extracellular Dpp ligands bind to the cell surface type I and type II receptors, Tkv and Put, respectively. Constitutively active Put phosphorylates Tkv, which in turn phosphorylates the R-Smad, Mad. pMad forms a complex with the Co-Smad, Medea (Med), and translocates into the nucleus, where tissue specific transcription is activated or repressed with the cooperation of other transcription factors (TFs). In cells expressing ban, Dpp signaling can be fine-tuned through the inhibitory effect of ban on Mad. ban is up-regulated by Dpp to further ensure the appropriate Dpp activity for developmental requirements. Thus, we propose a model by which ban fine-tunes Dpp signaling possibly through its regulation of Mad.
